MIB1 (mindbomb homolog 1 (Drosophila))
Signalling relations curated in SPIKE. Organism: Homo sapiens.

- Downstream: MIB1 inhibits (-) DAPK1 by ubiquitination [Jin 2002, PMID 12351649]
- Interacts with: SNX5 (Y2H) [PMID 16857196]; DAB2 (IP) [PMID 16713569]